PDSS1, prenyl (decaprenyl) diphosphate synthase, subunit 1 (Macaca mulatta)
============================================================

Lipid-related gene in the LIPID MAPS Proteome Database (LMP014508). Gene ID 707598. UniProt F7C4K8.

Alternate names: prenyl (decaprenyl) diphosphate synthase, subunit 1;
Map Location: chromosome:9
Similarity: Belongs to the FPP/GGPP synthase family.
KEGG pathways: Terpenoid backbone biosynthesis
GO function: trans-hexaprenyltranstransferase activity (IEA); trans-octaprenyltranstransferase activity (IEA)
GO process: isoprenoid biosynthetic process (IEA); protein heterotetramerization (IEA)
GO component: mitochondrion (IEA)
Domains: Isoprenoid synthase domain; Polyprenyl synthetase; Polyprenyl synthetase-related